Docosahexaenoic acid (cpd03852) in ModelSEED biochemistry

formula C22H31O2, charge -1, mass 327.0; SMILES CC/C=C\C/C=C\C/C=C\C/C=C\C/C=C\C/C=C\CCC(=O)[O-]; InChIKey MBMBGCFOFBJSGT-KUBAVDMBSA-M

Synonyms: (4Z,7Z,10Z,13Z,16Z,19Z)-DHA(1-); (4Z,7Z,10Z,13Z,16Z,19Z)-Docosahexaenoic acid; (4Z,7Z,10Z,13Z,16Z,19Z)-docosa-4,7,10,13,16,19-hexaenoate; (4Z,7Z,10Z,13Z,16Z,19Z)-docosahexaenoate; 4,7,10,13,16,19-Docosahexaenoic acid; all-cis-docosa-4,7,10,13,16,19-hexaenoate; C22:6(omega-3) (1-); DHA

KEGG C06429; MetaCyc CPD-10244; ChEBI 77016

Formed in:
- H2O + (4Z,7Z,10Z,13Z,16Z,19Z)-Docosahexaenoyl-CoA => CoA + H+ + Docosahexaenoic acid (rxn11715, EC 3.1.2.2)
- O2 + Docosapentaenoic acid + Donor-H2 <=> 2 H2O + H+ + Docosahexaenoic acid + Acceptor (rxn23189)
- H2O + NADP + docosanal <=> NADPH + 14 H+ + Docosahexaenoic acid (rxn36406, EC 1.2.1.5)
- H2O + NAD + docosanal <=> NADH + 14 H+ + Docosahexaenoic acid (rxn36407, EC 1.2.1.5)
- 14 NADPH + Acetyl-CoA + 23 H+ + 10 Malonyl-CoA <=> 9 H2O + 14 NADP + 11 CoA + 10 CO2 + Docosahexaenoic acid (rxn43482)
- H2O + CPD-17355 <=> 2 H+ + Docosahexaenoic acid + RH (rxn44669)
- H2O + 1-hexadecanoyl-2-(4Z,7Z,10Z,13Z,16Z,19Z-docosahexaenoyl)-sn-glycero-3-phosphocholine => H+ + 1-Palmitoylglycerophosphocholine + Docosahexaenoic acid (rxn51348)
- H2O + 1-(4Z,7Z,10Z,13Z,16Z,19Z-docosahexaenoyl)-glycerol => H+ + Glycerol + Docosahexaenoic acid (rxn54406)
- H2O + 1,2,3-(4Z,7Z,10Z,13Z,16Z,19Z-docosahexaenoyl)-glycerol <=> H+ + Docosahexaenoic acid + a di-(4Z,7Z,10Z,13Z,16Z,19Z-docosahexaenoyl)-glycerol (rxn55465)
- H2O + N-(4Z,7Z,10Z,13Z,16Z,19Z-docosahexaenoyl)-L-phenylalanine <=> L-Phenylalanine + Docosahexaenoic acid (rxn55611)
- H2O [inside] + ATP [inside] + Docosahexaenoic acid [inside] => ADP [inside] + Phosphate [inside] + H+ [inside] + Docosahexaenoic acid [outside] (rxn56377)
Consumed in:
- O2 + Docosahexaenoic acid => (4Z,7Z,10Z,13Z,15E,17S,19Z)-17-hydroperoxydocosa-4,7,10,13,15,19-hexaenoate (rxn44569)
- O2 + Docosahexaenoic acid + Reduced flavin <=> H2O + H+ + Flavin + (4Z,7Z,10Z,13Z,16Z,19Z)-22-hydroxydocosahexaenoate (rxn46604, EC 1.14.14.79)
- O2 + Docosahexaenoic acid => (4Z,7E,10Z,13Z,15Z,17R,19Z)-17-hydroperoxydocosa 4,7,10,13,15,19-hexaenoate (rxn48241)
- O2 + Docosahexaenoic acid + reduced [NADPH--hemoprotein reductase] <=> H2O + H+ + (4Z,7Z,10Z,13Z,16Z,19Z)-22-hydroxydocosahexaenoate + oxidized [NADPH--hemoprotein reductase] (rxn51118)
- O2 + Docosahexaenoic acid => (14S)-hydroperoxy-(4Z,7Z,10Z,12E,16Z,19Z)-docosahexaenoate (rxn51371)
- O2 + Docosahexaenoic acid => 14-hydroperoxy-(4Z,7Z,10Z,12E,16Z,19Z)-docosahexaenoate (rxn51739)
- ATP + CoA + Docosahexaenoic acid <=> PPi + AMP + (4Z,7Z,10Z,13Z,16Z,19Z)-Docosahexaenoyl-CoA (rxn51993)
- O2 + 2 H+ + Docosahexaenoic acid + Donor-H2 <=> H2O + Sulfur-Acceptors + (4Z,7E,10Z,13Z,15Z,17R,19Z)-17-hydroxydocosa 4,7,10,13,15,19-hexaenoate (rxn52695)
- O2 + 2 H+ + Docosahexaenoic acid + Donor-H2 <=> H2O + Sulfur-Acceptors + 13-hydroxy-(4Z,7Z,10Z,14E,16Z,19Z)-docosahexaenoate (rxn52696)
- O2 + Docosahexaenoic acid + reduced [NADPH--hemoprotein reductase] <=> H2O + H+ + 21-hydroxy-(4Z,7Z,10Z,13Z,16Z,19Z)-docosahexaenoate + oxidized [NADPH--hemoprotein reductase] (rxn52885)
- O2 + Docosahexaenoic acid + reduced [NADPH--hemoprotein reductase] <=> H2O + H+ + 19,20-epoxy-(4Z,7Z,10Z,13Z,16Z)-docosapentaenoate + oxidized [NADPH--hemoprotein reductase] (rxn53069)
- O2 + Docosahexaenoic acid + reduced [NADPH--hemoprotein reductase] <=> H2O + H+ + 16,17-epoxy-(4Z,7Z,10Z,13Z,19Z)-docosapentaenoate + oxidized [NADPH--hemoprotein reductase] (rxn53070)
- O2 + Docosahexaenoic acid + reduced [NADPH--hemoprotein reductase] <=> H2O + H+ + 13,14-epoxy-(4Z,7Z,10Z,16Z,19Z)-docosapentaenoate + oxidized [NADPH--hemoprotein reductase] (rxn53071)
- O2 + Docosahexaenoic acid + reduced [NADPH--hemoprotein reductase] <=> H2O + H+ + 10,11-epoxy-(4Z,7Z,13Z,16Z,19Z)-docosapentaenoate + oxidized [NADPH--hemoprotein reductase] (rxn53072)
- 2 O2 + Docosahexaenoic acid => (10,17S)-dihydroperoxy-(4Z,7Z,11Z,13Z,15E,19Z)-docosahexaenoate (rxn53083)
- O2 + Docosahexaenoic acid => 10-hydroperoxy-(4Z,7Z,11E,13Z,16Z,19Z)-docosahexaenoate (rxn53128)
- O2 + Docosahexaenoic acid + reduced [NADPH--hemoprotein reductase] <=> H2O + H+ + (19R,20S)-epoxy-(4Z,7Z,10Z,13Z,16Z)-docosapentaenoate + oxidized [NADPH--hemoprotein reductase] (rxn53262)
- O2 + Docosahexaenoic acid + reduced [NADPH--hemoprotein reductase] <=> H2O + H+ + (19S,20R)-epoxy-(4Z,7Z,10Z,13Z,16Z)-docosapentaenoate + oxidized [NADPH--hemoprotein reductase] (rxn53263)
- O2 + Docosahexaenoic acid => 7-hydroperoxy-(4Z,8E,10Z,13Z,16Z,19Z)-docosahexaenoate (rxn55289)
- O2 + Docosahexaenoic acid => (7S)-hydroperoxy-(4Z,8E,10Z,13Z,16Z,19Z)-docosahexaenoate (rxn55731)
- O2 + Docosahexaenoic acid => (11S)-hydroperoxy-(4Z,7Z,9E,13Z,16Z,19Z)-docosahexaenoate (rxn55741)
- O2 + Docosahexaenoic acid + Donor-H2 <=> H2O + Acceptor + 20-HDoHE (rxn58173)
- O2 + Docosahexaenoic acid => (11S)-HpDHA (rxn58607)
- O2 + Docosahexaenoic acid => (4S)-HpDHA (rxn58961)
- O2 + Docosahexaenoic acid + Reduced flavin <=> H2O + H+ + Flavin + 19,20-epoxy-(4Z,7Z,10Z,13Z,16Z)-docosapentaenoate (rxn59738)
- O2 + H+ + Docosahexaenoic acid + Donor-H2 <=> H2O + Acceptor + 13-hydroxy-(4Z,7Z,10Z,14E,16Z,19Z)-docosahexaenoate (rxn60045)
- O2 + Docosahexaenoic acid + Reduced flavin <=> H2O + H+ + Flavin + 16,17-epoxy-(4Z,7Z,10Z,13Z,19Z)-docosapentaenoate (rxn60075)
- O2 + Docosahexaenoic acid + Donor-H2 <=> H2O + Acceptor + (4Z,7E,10Z,13Z,15Z,17R,19Z)-17-hydroxydocosa 4,7,10,13,15,19-hexaenoate (rxn60364)
- O2 + Docosahexaenoic acid + Donor-H2 <=> H2O + Acceptor + 10-HDoHE (rxn60538)